Reaction: 4-methyl-3-hydroxy-pentanoyl-ACP = 4-methyl-trans-pent-2-enoyl-ACP + H2O
Not balanced or not checked.
Compounds:
- 4-methyl-3-hydroxy-pentanoyl-ACP (MNXM1091963; biggM:4m3hpAPC)
- 4-methyl-trans-pent-2-enoyl-ACP (MNXM1091969; biggM:4mtpACP)
- H2O (WATER; mnx:WATER), H2O, charge 0, SMILES [H]O[H]

The same reaction in each source database:
- BiGG: H2O H2O + 4-methyl-trans-pent-2-enoyl-ACP = 4-methyl-3-hydroxy-pentanoyl-ACP

Names: 4-methyl-3-hydroxy-pentanoyl-ACP hydro-lyase

Source identifiers: BiGG 4M3G3P
MetaNetX MNXR154026
